Organism: Yersinia pseudotuberculosis serotype I (strain IP32953)

Member: Phosphate acyltransferase, gene plsX (YPTB2474), UniProt Q669L0, EC 2.3.1.274
  a fatty acyl-[ACP] + phosphate = an acyl phosphate + holo-[ACP] [RHEA:42292]
  Location: Cytoplasm
  Function: Catalyzes the reversible formation of acyl-phosphate (acyl-PO(4)) from acyl-[acyl-carrier-protein] (acyl-ACP). This enzyme utilizes acyl-ACP as fatty acyl donor, but not acyl-CoA.
  Evidence for the pathway: by sequence model
Member: Glycerol-3-phosphate acyltransferase, gene plsY (YPTB3414), UniProt Q665U6, EC 2.3.1.275
  an acyl phosphate + sn-glycerol 3-phosphate = a 1-acyl-sn-glycero-3-phosphate + phosphate [RHEA:34075]
  Location: Cell inner membrane; Multi-pass membrane protein
  Evidence for the pathway: by sequence model

Pathway: phospholipid metabolism (lipid metabolism) in Yersinia pseudotuberculosis serotype I (strain IP32953).
